MNXR132094: inositol 2-dehydrogenase

Reaction: NADH + Unknown = o-Methylbenzyl-myo-inositol + NAD(+)
Not balanced or not checked.
Compounds:
- NADH (MNXM10; chebi:57945), C21H27N7O14P2, charge -2, SMILES NC(=O)C1=CN([C@@H]2O[C@H](COP(=O)([O-])OP(=O)([O-])OC[C@H]3O[C@@H](N4C=NC5=C4N=CN=C5N)[C@H](O)[C@@H]3O)[C@@H](O)[C@H]2O)C=CC1
- Unknown (MNXM1104963; sabiorkM:7)
- o-Methylbenzyl-myo-inositol (MNXM168727; sabiorkM:28905)
- NAD(+) (MNXM8; chebi:57540), C21H26N7O14P2, charge -1, SMILES NC(=O)C1=CC=C[N+]([C@@H]2O[C@H](COP(=O)([O-])OP(=O)([O-])OC[C@H]3O[C@@H](N4C=NC5=C4N=CN=C5N)[C@H](O)[C@@H]3O)[C@@H](O)[C@H]2O)=C1
EC numbers: 1.1.1.18 (inositol 2-dehydrogenase)

The same reaction in each source database:
- SABIO-RK 13512: NAD+ + o-Methylbenzyl-myo-inositol = Unknown + NADH + H+
